Bamlanivimab (USAN)
KEGG drug D11936

[Properties]
* Formula: C6498H10068N1732O2032S46
* Exact mass: 146348.4884
* Mol weight: 146438.93
* Type: Peptide Monoclonal antibody
* Sequence: (Heavy chain) QVQLVQSGAE VKKPGSSVKV SCKASGGTFS NYAISWVRQA PGQGLEWMGR IIPILGIANY AQKFQGRVTI TADKSTSTAY MELSSLRSED TAVYYCARGY YEARHYYYYY AMDVWGQGTA VTVSSASTKG PSVFPLAPSS KSTSGGTAAL GCLVKDYFPE PVTVSWNSGA LTSGVHTFPA VLQSSGLYSL SSVVTVPSSS LGTQTYICNV NHKPSNTKVD KRVEPKSCDK THTCPPCPAP ELLGGPSVFL FPPKPKDTLM ISRTPEVTCV VVDVSHEDPE VKFNWYVDGV EVHNAKTKPR EEQYNSTYRV VSVLTVLHQD WLNGKEYKCK VSNKALPAPI EKTISKAKGQ PREPQVYTLP PSREEMTKNQ VSLTCLVKGF YPSDIAVEWE SNGQPENNYK TTPPVLDSDG SFFLYSKLTV DKSRWQQGNV FSCSVMHEAL HNHYTQKSLS LSPGK (Light chain) DIQMTQSPSS LSASVGDRVT ITCRASQSIS SYLSWYQQKP GKAPKLLIYA ASSLQSGVPS RFSGSGSGTD FTLTITSLQP EDFATYYCQQ SYSTPRTFGQ GTKVEIKRTV AAPSVFIFPP SDEQLKSGTA SVVCLLNNFY PREAKVQWKV DNALQSGNSQ ESVTEQDSKD STYSLSSTLT LSKADYEKHK VYACEVTHQG LSSPVTKSFN RGEC (Disulfide bridge: H22-H96, H152-H208, H228-L214, H234-H'234, H237-H'237H269-H329, H375-H433, H'22-H'96, H'152-H'208, H'228-L'214, H'269-H'329, H'375-H'433, L23-L88, L134-L194, L'23-L'88, L'134-L'194)

[Efficacy]
* Antiviral

[Diseases]
* Coronavirus disease 2019

[Targets]
* SARS-CoV-2 spike glycoprotein

[Pathways of the targets]
* Viral genome structure (ko03230)
* Coronavirus disease (ko05171)

[Class]
* Antiviral
* DG03174  Anti-SARS-CoV-2 agent

[Classification]
* Drug groups > Antiviral > DG03174  Anti-SARS-CoV-2 agent
* Antimicrobials > Antivirals > Entry, fusion or uncoating inhibitor > Coronavirus spike protein

[Comment]
* Treatment of SARS-CoV-2 infections (COVID-19)

[Cross-references]
* CAS: 2423943-37-5
* PubChem: 497620349
